Ptprs (MGI:MGI:97815)
Organism: Mus musculus
Type: Gene Ontology causal activity model

Annotated activities:
- Ptprs acts causally upstream of or within cerebral cortex development (results in development of cerebral cortex) [mutant phenotype: PMID 15842738]
- Ptprs acts causally upstream of or within corpus callosum development (results in development of corpus callosum) [mutant phenotype: PMID 15842738]
- Ptprs acts causally upstream of or within spinal cord development (results in development of spinal cord) [mutant phenotype: PMID 15842738]
- Ptprs acts causally upstream of or within hippocampus development (results in development of hippocampus) [mutant phenotype: PMID 15842738]
- Ptprs acts causally upstream of or within cerebellum development (results in development of cerebellum) [mutant phenotype: PMID 15842738]
- Ptprs acts causally upstream of or within establishment of endothelial intestinal barrier [mutant phenotype: PMID 24385580]
- Ptprs acts causally upstream of or within peptidyl-tyrosine dephosphorylation [mutant phenotype: PMID 24385580]
- Ptprs has protein binding; input Vil1 [physical interaction: PMID 24385580]
- Ptprs has protein binding [physical interaction: PMID 24385580]
- Ptprs has protein tyrosine phosphatase activity [direct assay: PMID 24385580]